# Tyrosine-protein phosphatase 3 (PTP3, UniProt P40048)

Organism: Saccharomyces cerevisiae S288C
EC: 3.1.3.48

## Function
Major phosphatase responsible for tyrosine dephosphorylation of MAP kinases FUS3 and HOG1 to inactivate their activity; it also has important roles, along with MSG5, in the inactivation of FUS3 following pheromone stimulation.

## Regulation
Tyrosine-protein phosphatase 3 inhibits (-) Dephosphorylated mitogen-activated protein kinase SLT2/MPK1